Pathway figure: Illustration of the cooperative regulation of a miRNA module that contains four miRNAs: miR-18a-3p, -320a, -193b-3p, and -92b-3p (pink diamonds)
Paper: Dynamic and Modularized MicroRNA Regulation and Its Implication in Human Cancers. Jiang Shu, et al. Sci Rep. 2017;7:13356. PMC5645395, F6
Possible Homo sapiens genes, matched automatically to the figure's text: RHOA, LAMB1, PIP5K1C, PPP1CB, ACTN4, FLNA, FLNB, PTEN, TLN1, PRKCA, VAV2, PARVG, CCND1, PIK3R3, PAK2, PAK4, PAK1, FYN, RAPGEF1, CRK, MAPK1, SHC2, HRAS, BAD

Caption: Illustration of the cooperative regulation of a miRNA module that contains four miRNAs: miR-18a-3p, -320a, -193b-3p, and -92b-3p (pink diamonds). This miRNA module consistently regulates the Focal Adhesion pathway in KIRC, LUSC, and UCEC. The target genes are color-coded (each color represents one cancer condition and the bi-colored nodes indicate the corresponding genes have been regulated by miRNAs in two conditions). The detailed miRNA-gene interactions are listed in Table . The network is visualized using Cytoscape 3.2.0 with KEGGscape plugin.
